LURAP1 (chromosome 1 open reading frame 190)
Signalling relations curated in SPIKE. Organism: Homo sapiens.

- Interacts with: BLOC1S6 (Y2H) [PMID 17145710]; THAP7 (Y2H) [PMID 17145710]; SNAP29 (Y2H) [PMID 17145710]; DOCK10 (Y2H) [PMID 17145710]; U2AF2 (Y2H) [PMID 17145710]; CCDC112 (Y2H) [PMID 17145710]; HGS (Y2H) [PMID 17145710]